# Tocladesine (USAN/INN)
KEGG drug D06173

[Properties]
- Formula: C10H11ClN5O6P
- Exact mass: 363.0135
- Mol weight: 363.65

[Efficacy]
- Antineoplastic

[Cross-references]
- CAS: 41941-56-4
- PubChem: 47207831
- LigandBox: D06173
